Organism: Mycoplasmopsis pulmonis (strain UAB CTIP) (Mycoplasma pulmonis)

Member: Acyl carrier protein homolog, gene MYPU_3580, UniProt Q98QK3
  Function: Carrier of the growing fatty acid chain in fatty acid biosynthesis.

Pathway: fatty acid biosynthesis (lipid metabolism) in Mycoplasmopsis pulmonis (strain UAB CTIP) (Mycoplasma pulmonis).
